Putative uncharacterized protein (UniProt A6QNZ9, BMDBP01796)

Organism: Bos taurus
Type: enzyme
General function: Involved in nucleic acid binding

Associated metabolites:
trans-Aconitic acid; Zinc